Left side:
- L-leucine [L-leucine zwitterion]: CHEBI:57427; formula C6H13NO2, charge 0; SMILES CC(C)C[C@H]([NH3+])C(=O)[O-]
- glyoxylate: CHEBI:36655; formula C2HO3, charge -1; SMILES O=CC(=O)[O-]
Right side:
- 4-methyl-2-oxopentanoate: CHEBI:17865; formula C6H9O3, charge -1; SMILES CC(C)CC(=O)C(=O)[O-]
- glycine [glycine zwitterion]: CHEBI:57305; formula C2H5NO2, charge 0; SMILES [NH3+]CC(=O)[O-]
Reaction SMILES (left to right): CC(C)C[C@H]([NH3+])C(=O)[O-].[H]C(=O)C(=O)[O-]>>CC(C)CC(=O)C(=O)[O-].[NH3+]CC(=O)[O-]
Status: approved, chemically balanced.

Enzymes curated in Swiss-Prot (4 proteins, 4 organisms):
- Homo sapiens (Human): AADAT, Kynurenine/alpha-aminoadipate aminotransferase, mitochondrial (Q8N5Z0; experimental; PMID:18620547)
- Bos taurus (Bovine): AADAT, Kynurenine/alpha-aminoadipate aminotransferase, mitochondrial (Q5E9N4; by similarity)
- Mus musculus (Mouse): Aadat, Kynurenine/alpha-aminoadipate aminotransferase, mitochondrial (Q9WVM8; by similarity)
- Rattus norvegicus (Rat): Aadat, Kynurenine/alpha-aminoadipate aminotransferase, mitochondrial (Q64602; by similarity)

Literature: PMID:38593075, PMID:18620547

These participants make up RHEA:69128: L-leucine + glyoxylate = 4-methyl-2-oxopentanoate + glycine
Specific form of: an L-alpha-amino acid + glyoxylate = a 2-oxocarboxylate + glycine (RHEA:81619)
